EC 1.13.11.83: 4-hydroxy-3-prenylphenylpyruvate oxygenase (BRENDA)
Reaction: 3-dimethylallyl-4-hydroxyphenylpyruvate + O2 = 3-dimethylallyl-4-hydroxymandelate + CO2
Class: Oxidoreductases > Acting on single donors with incorporation of molecular oxygen (oxygenases) > With incorporation of two atoms of oxygen
Synonyms: CloR
KEGG pathways: Biosynthesis of secondary metabolites; Novobiocin biosynthesis
MetaCyc pathways: 4-hydroxy-3-prenylbenzoate biosynthesis

Protein:
- cloR (Q8GHB1); Streptomyces roseochromogenus, Streptomyces roseochromogenus DS 12976 [Pojer 2003]

Natural substrates and products:
- 3-dimethylallyl-4-hydroxyphenylpyruvate + O2 -> 3-dimethylallyl-4-hydroxymandelate + CO2; Streptomyces roseochromogenus, Streptomyces roseochromogenus DS 12976 [Pojer 2003]

Metals and ions:
- Fe2+ (a non-heme iron enzyme, Fe2+ is required for enzyme activity. Replacement of Fe2+ with other monovalent or divalent metal ions (1 mM Cu+, Zn2+, Mg2+, or Mn2+) results in almost complete (95-98%) loss of enzymatic activity); Streptomyces roseochromogenus [Pojer 2003]

Activators (+):
- the enzyme is not stimulated by addition of 2-oxoglutarate; Streptomyces roseochromogenus [Pojer 2003]

Subunits:
- x * 30500, calculated from amino acid sequence; Streptomyces roseochromogenus [Pojer 2003]

Cloning:
- expressed in Escherichia coli BL21(DE3) cells; Streptomyces roseochromogenus [Pojer 2003]

Purification:
- glutathione-Sepharose column chromatography; Streptomyces roseochromogenus [Pojer 2003]

Names used:
- CloR; Streptomyces roseochromogenus [Pojer 2003]

References:
[Pojer 2003] Pojer, F.; Kahlich, R.; Kammerer, B.; Li, S.M.; Heide, L. CloR, a bifunctional non-heme iron oxygenase involved in clorobiocin biosynthesis (2003), J. Biol. Chem., 278, 30661-30668 .